Organism: Shigella flexneri

Member: Cytochrome c-552, gene nrfA (SF4130), UniProt Q83P93, EC 1.7.2.2
  6 Fe(III)-[cytochrome c] + NH4(+) + 2 H2O = 6 Fe(II)-[cytochrome c] + nitrite + 8 H(+) [RHEA:13089]
  Cofactors: Ca(2+), heme c
  Location: Periplasm
  Function: Catalyzes the reduction of nitrite to ammonia, consuming six electrons in the process.
  Evidence for the pathway: by sequence model

Pathway: nitrate reduction (assimilation) (nitrogen metabolism) in Shigella flexneri.
